RHEA:19433: gluconokinase

Enzyme classification: EC 2.7.1.12, gluconokinase
Equation: D-gluconate + ATP = 6-phospho-D-gluconate + ADP + H(+)
Participants:
- D-gluconate: CHEBI:18391; formula C6H11O7, charge -1; SMILES O=C([O-])[C@H](O)[C@@H](O)[C@H](O)[C@H](O)CO
- ATP [ATP(4−)]: CHEBI:30616; formula C10H12N5O13P3, charge -4; SMILES Nc1ncnc2c1ncn2[C@@H]1O[C@H](COP(=O)([O-])OP(=O)([O-])OP(=O)([O-])[O-])[C@@H](O)[C@H]1O
- 6-phospho-D-gluconate [6-phosphonatooxy-D-gluconate]: CHEBI:58759; formula C6H10O10P, charge -3; SMILES O=C([O-])[C@H](O)[C@@H](O)[C@H](O)[C@H](O)COP(=O)([O-])[O-]
- ADP [ADP(3−)]: CHEBI:456216; formula C10H12N5O10P2, charge -3; SMILES Nc1ncnc2c1ncn2[C@@H]1O[C@H](COP(=O)([O-])OP(=O)([O-])[O-])[C@@H](O)[C@H]1O
- H(+) [hydron]: CHEBI:15378; formula H, charge 1; SMILES [H+]
Reaction SMILES (left to right): O=C([O-])[C@H](O)[C@@H](O)[C@H](O)[C@H](O)CO.NC1=NC=NC2=C1N=CN2[C@@H]1O[C@H](COP(=O)([O-])OP(=O)([O-])OP(=O)([O-])[O-])[C@@H](O)[C@H]1O>>O=C([O-])[C@H](O)[C@@H](O)[C@H](O)[C@H](O)COP(=O)([O-])[O-].NC1=NC=NC2=C1N=CN2[C@@H]1O[C@H](COP(=O)([O-])OP(=O)([O-])[O-])[C@@H](O)[C@H]1O.[H+]
Status: approved, chemically balanced.
Gene Ontology function: GO:0046316 gluconokinase activity
Cross-references: EcoCyc GLUCONOKIN-RXN; MetaCyc GLUCONOKIN-RXN; KEGG R01737

Enzymes curated in Swiss-Prot (13 proteins, 12 organisms):
- Gluconobacter oxydans (strain 621H) (Gluconobacter suboxydans): GOX1709, Gluconokinase (Q5FQ97; experimental; PMID:20676631)
- Homo sapiens (Human): IDNK, Gluconokinase (Q5T6J7; physiological direction left-to-right; experimental; PMID:23067238, PMID:24896608)
- Arabidopsis thaliana (Mouse-ear cress): At2g16790, Gluconokinase (Q9SLE0; by similarity)
- Bacillus licheniformis: gntK, Gluconokinase (P46834)
- Bacillus subtilis (strain 168): gntK, Gluconokinase (P12011)
- Dictyostelium discoideum (Social amoeba): DDB_G0284557, Probable gluconokinase (Q54PI5)
- Escherichia coli (strain K12): idnK, Thermosensitive gluconokinase (P39208); gntK, Thermoresistant gluconokinase (P46859)
- Mus musculus (Mouse): Idnk, Gluconokinase (Q8R0J8; physiological direction left-to-right; by similarity)
- Rattus norvegicus (Rat): Idnk, Gluconokinase (Q32PY9; physiological direction left-to-right; by similarity)
- Saccharomyces cerevisiae (strain ATCC 204508 / S288c) (Baker's yeast): YDR248C, Probable gluconokinase (Q03786)
- Schizosaccharomyces pombe (strain 972 / ATCC 24843) (Fission yeast): SPAC4G9.12, Probable gluconokinase (Q10242)
- Xenopus tropicalis (Western clawed frog) (Silurana tropicalis): idnk, Gluconokinase (B0BML1; physiological direction left-to-right; by similarity)

Literature: PMID:12980980, PMID:13416223, PMID:14832279, PMID:13319325, PMID:20676631
